# aryl sulfotransferase
KEGG ortholog K01014
Symbol: SULT1A
EC: 2.8.2.1

Reactions catalysed:
* 3'-Phosphoadenylyl sulfate + Phenol <=> Adenosine 3',5'-bisphosphate + Aryl sulfate (R01242)

Pathways:
* Chemical carcinogenesis - DNA adducts (map05204)

Functional classification:
* Enzymes > 2. Transferases > 2.8  Transferring sulfur-containing groups > 2.8.2  Sulfotransferases > 2.8.2.1  aryl sulfotransferase

Genes in model organisms:
* Homo sapiens (human): 101060714, 124907837, SULT1A4, SULT1A2, SULT1A1, SULT1A3
* Mus musculus (house mouse): Sult1a1
* Drosophila melanogaster (fruit fly): St2
* Rattus norvegicus (rat): Sult1a1

Cross-references:
* GO: 0004062

References:
* Glatt H et al. Human cytosolic sulphotransferases: genetics, characteristics, toxicological aspects. Mutat Res 482:27-40 (2001) doi:10.1016/S0027-5107(01)00207-X
